pyruvate fermentation to acetate III

Organisms with evidence: Sulfurisphaera tokodaii str. 7, Methanothermobacter thermautotrophicus str. Delta H, Thermotoga maritima, Trichomonas vaginalis, Clostridium acetobutylicum, Hydrogenobacter thermophilus, Pyrococcus furiosus, Methanococcus maripaludis, Chlamydomonas reinhardtii
Source: MetaCyc
The source copy stores no step order; order and directions below are inferred from shared metabolites.

Reactions in order:
1. pyruvate + coenzyme A + 2 oxidized ferredoxin [iron-sulfur] cluster <=> acetyl-CoA + CO2 + 2 reduced ferredoxin [iron-sulfur] cluster + H+ (EC 1.2.7.1; PYRUFLAVREDUCT-RXN)
   enzyme: pyruvate:ferredoxin oxidoreductase [Sulfolobus tokodaii], encoded by ST2300 (P72578); cofactors: a [4Fe-4S] iron-sulfur cluster, thiamine diphosphate, Mg2+
   enzyme: pyruvate synthase [Methanothermobacter thermautotrophicus], encoded by porA (MTH_1739) + porB (MTH_1738) + porC (MTH_1740) + porD (MTH_1740.1); cofactors: a [4Fe-4S] iron-sulfur cluster
   enzyme: pyruvate:ferredoxin oxidoreductase, gene not recorded; cofactors: thiamine diphosphate
   enzyme: pyruvate synthase, gene not recorded
   enzyme: pyruvate:ferredoxin oxidoreductase, gene not recorded (protein α subunit + β subunit); cofactors: a [4Fe-4S] iron-sulfur cluster, thiamine diphosphate; inhibited by coenzyme A (competitive)
   enzyme: pyruvate-ferredoxin oxidoreductase, gene not recorded
   enzyme: pyruvate:ferredoxin oxidoreductase [Thermotoga maritima], encoded by porA (TM_0017) + porB (TM_0018) + porC (TM_0015) + porD (TM_0016); cofactors: a [2Fe-2S] iron-sulfur cluster, a [4Fe-4S] iron-sulfur cluster, thiamine diphosphate; inhibited by nitrite
   enzyme: pyruvate:ferredoxin oxidoreductase [Trichomonas vaginalis], encoded by pfoA (Q27088); cofactors: a [4Fe-4S] iron-sulfur cluster, thiamine diphosphate; inhibited by acetyl-CoA (competitive)
   enzyme: pyruvate synthase [Clostridium acetobutylicum], encoded by pfoA (Q97GY6); cofactors: thiamine diphosphate; inhibited by coenzyme A
   enzyme: pyruvate-ferredoxin oxidoreductase, gene not recorded (protein pyruvate-ferredoxin oxidoreductase subunit); cofactors: thiamine, an iron-sulfur cluster
   enzyme: pyruvate:ferredoxin oxidoreductase [Hydrogenobacter thermophilus], encoded by porA (Q9LBF9) + porB (Q9LBF8) + porG (Q9LBF7) + porD (Q9LBG0)
   enzyme: pyruvate ferredoxin oxidoreductase, gene not recorded (protein pyruvate ferredoxin oxidoreductase α subunit + pyruvate ferredoxin oxidoreductase β subunit + pyruvate ferredoxin oxidoreductase δ subunit + pyruvate ferredoxin oxidoreductase γ subunit)
   enzyme: pyruvate:ferredoxin oxidoreductase, gene not recorded
   enzyme: pyruvate synthase [Pyrococcus furiosus], encoded by porG, porD, porB, porA
   enzyme: pyruvate synthase [Hydrogenobacter thermophilus], encoded by porE
   enzyme: pyruvate synthase [Methanococcus maripaludis], encoded by porD, porC, porB, porA
   enzyme: pyruvate synthase [Chlamydomonas reinhardtii], encoded by PFR1
2. phosphate + acetyl-CoA + ADP <=> coenzyme A + acetate + ATP (EC 6.2.1.13; ACETATE--COA-LIGASE-ADP-FORMING-RXN)
   enzyme: acetate-CoA ligase (ADP-forming) [Pyrococcus furiosus], encoded by acdA (PF1540) + acdB (PF1787)

Genes (11): ST2300, porA, porB, porC, porD, pfoA, porG, porE, PFR1, acdA, acdB

Identifier: PWY-5483
Synonyms: pyruvic acid fermentation to acetic acid III
Pathway class: Pyruvate Fermentation to Acetate
Expected taxonomic range: Amoebozoa; Archaea
Key reactions: pyruvate synthase
